4-Hydroxyphenyl acetate
KEGG compound C13636

Properties:
* Formula: C8H8O3
* Exact mass: 152.0473
* Mol weight: 152.15

Reactions:
* 4'-Hydroxyacetophenone + NADPH + H+ + Oxygen <=> 4-Hydroxyphenyl acetate + NADP+ + H2O (R06892, EC 1.14.13.84)
* 4-Hydroxyphenyl acetate + H2O <=> Hydroquinone + Acetate (R06893, EC 3.1.1.2)

Pathways:
* Bisphenol degradation (map00363)
* Metabolic pathways (map01100)
* Microbial metabolism in diverse environments (map01120)

Cross-references:
* CAS: 3233-32-7
* PubChem: 586252
* ChEBI: 31128
* J-GLOBAL: J83.249I
